Possible Homo sapiens genes, matched automatically to the figure's text: TLR4, JAK1, TYK2, IRF1, MYD88, IRF8, IRF3

Caption: Figure 3. TLR4 signaling (simplified). LPS binds the homodimeric TLR4 receptor with the help of MD2 molecule. Ligation of the receptor allows the cytoplasmic TIR domain to interact with accessory molecules. Generally, there are two pathways. One, through MyD88 leads to activation of the NFκB transcription factor, which induces expression of inflammatory cytokines. The second pathway, through TRAM, activates IRFs. IRF8 interacts with other transcription factors leading to inflammatory gene expression. IRF3 is phosphorylated, homodimerizes and induces IFNβ production, which in an auto- and paracrine way can stimulate cells to induce IRF1 and STAT1 in the JAK-STAT dependent manner.
Paper: STAT1 as a central mediator of IFNγ and TLR4 signal integration in vascular dysfunction. Krzysztof Sikorski, et al. JAKSTAT. 2012 Oct 1;1(4):241-249. PMC3670280
Pathway figure: STAT1 as a central mediator of IFNG and TLR4 signal integration in vascular dysfunction
